Fibrinolysis, decreased leads to Bradykinin system, hyperactivated
Key event relationship 2352, AOP-Wiki
Upstream event: Fibrinolysis, decreased
Downstream event: Bradykinin system, hyperactivated

Part of:
- Decreased fibrinolysis and activated bradykinin system leading to hyperinflammation (AOP 392)